CCL5 (chemokine (C-C motif) ligand 5)
Signalling relations curated in SPIKE. Organism: Homo sapiens.

- Upstream: IRF3 activates (+) CCL5 by transcription regulation [Grandvaux 2002, PMID 11991981]
- Upstream: SP1 activates (+) CCL5 by transcription regulation [Kumar 2009, PMID 19124744]
- Upstream: NFkB activates (+) CCL5 by transcription regulation [Lee 2000, PMID 10926836] [Lebovic 2001, PMID 11600537] [Li 2001, PMID 11295116]
- Downstream: CCL5 activates (+) CCR5 by physical interaction [Blanpain 1999, PMID 10477718]
- Interacts with: SDC1 (IP) [PMID 16189514]; ACKR2 (IP) [PMID 16189514]; GRB2 (IP) [PMID 16189514]